mercaptosteroid 6
Homo sapiens, Comparative Toxicogenomics Database, MeSH C000600817

Interactions in context:
- mercaptosteroid 6 inhibits the reaction [Glucose results in increased secretion of INS protein] (PMID 25851902)

Effects on cell and tissue processes:
- mercaptosteroid 6 results in decreased positive regulation of insulin secretion involved in cellular response to glucose stimulus, in Islets of Langerhans (PMID 25851902)
